Sorafenib Metabolism Pathway
Source: PathBank, through Pathway Commons. Organism: Homo sapiens.
Genes (2): CYP3A4, UGT1A9
Small molecules (5): Sorafenib beta-D-Glucuronide; UDP; UDP-alpha-D-glucuronic acid; hydrogen peroxide; sorafenib
The pairs below are inferred automatically from reactions and complexes. Any citations are for those, not for the pair itself.

Binary relations derived from the pathway's reactions:
- UDP-alpha-D-glucuronic acid is consumed under control of UGT1A9.
- sorafenib is consumed under control of CYP3A4, UGT1A9.
- UDP-alpha-D-glucuronic acid is used to produce Sorafenib beta-D-Glucuronide, UDP.
- sorafenib is used to produce Sorafenib beta-D-Glucuronide, UDP, hydrogen peroxide.
- CYP3A4 controls production of hydrogen peroxide [PMID 25061110].
- UGT1A9 controls production of Sorafenib beta-D-Glucuronide; UDP [PMID 8687483, 12433823, 14570768, 15135306, 16258079].
- UDP-alpha-D-glucuronic acid reacts with sorafenib.